Furazolidone
Rattus norvegicus, Comparative Toxicogenomics Database, MeSH D005664

Furazolidone results in increased activity of protein:
- Cyp1a1 (PMID 8619122)
